# 5PAM523
Type: synthetic organic

Targets:
mGlu5 receptor [Grm5] (allosteric modulator, positive; pEC50 6.5; rat; PMID 23291536)
mGlu5 receptor [Grm5] (allosteric modulator, positive; pKi 5.7; rat; PMID 23291536)
mGlu5 receptor [GRM5] (allosteric modulator, positive; pEC50 6.7; human; PMID 23291536)